Pathway figure: Molecular pathways involved in hereditary cancer risk
Paper: Secondary Prevention in Hereditary Breast and/or Ovarian Cancer Syndromes Other Than BRCA. Claudia Piombino, et al. J Oncol. 2020;2020:6384190. PMC7376433, Figure 1
Possible Homo sapiens genes, matched automatically to the figure's text: PMS2, RAD50, MSH6, MSH2, MRE11, ATM, CHEK2, NF1, MTOR, TP53, BARD1, PALB2

Caption: Molecular pathways involved in hereditary cancer risk. Susceptibility genes described in the text are reported in bold. G: guanine, T: thymine, A: adenine, E: exonuclease, D: DNA polymerase, RTK: receptor tyrosine kinase, PIP2: phosphatidylinositol 4,5-bisphosphate, PIP3: phosphatidylinositol (3,4,5)-trisphosphate, GDP: guanosine diphosphate, GTP: guanosine triphosphate, CDKs; cyclin-dependent kinases, and AMPK: 5′ adenosine monophosphate-activated protein kinase. (a) Homologus recombination (HR), (b) mismatch repair (MMR), (c) PTEN and NF1 pathways, (d) CDH1 pathway, and (e) STK11 pathway.
